Organism: Homo sapiens

Complexes listed under this subunit:
CNK1 homodimer complex: [this subunit] [CORUM; PMID 15845549]

Subunit: CNKSR1